Relations of Homo sapiens ACP5 in Recon X, through Pathway Commons
The pairs below are inferred automatically from reactions and complexes. Any citations are for those, not for the pair itself.

ACP5 catalyses a step that follows the step catalysed by AACS [PMID 3741411, 6884990, 10884298, 12239217, 12543708, 12623130 and 1 more]; AANAT [PMID 3741411, 6884990, 8661026, 10884298, 12239217, 12543708 and 1 more]; ACAT2 [PMID 3741411, 6884990, 10884298, 12239217, 12543708, 15026425]; ACOT12 [PMID 3741411, 6109001, 6884990, 10884298, 12239217, 12543708 and 3 more]; ACOT6 [PMID 3741411, 6884990, 9153233, 10092594, 10578051, 10817395 and 10 more]; ACSL1 [PMID 3741411, 6884990, 10884298, 12239217, 12543708, 15026425 and 1 more]; ACSL3 [PMID 3741411, 6884990, 10884298, 12239217, 12543708, 15026425 and 1 more]; ACSL4 [PMID 3741411, 6884990, 10884298, 12239217, 12543708, 15026425 and 1 more]; AGPAT1 [PMID 3741411, 6884990, 10884298, 12239217, 12543708, 15026425]; AGPAT2 [PMID 3741411, 6884990, 10884298, 12239217, 12543708, 15026425]; AGPAT4 [PMID 3741411, 6884990, 10884298, 12239217, 12543708, 15026425]; AGPAT5 [PMID 3741411, 6884990, 10884298, 12239217, 12543708, 15026425]; ALDH1A3 [PMID 3741411, 6884990, 10884298, 12239217, 12543708, 12810727 and 1 more]; ALDH3A1 [PMID 3741411, 6884990, 10884298, 12239217, 12543708, 12810727 and 1 more]; ALDH3B1 [PMID 3741411, 6884990, 10884298, 12239217, 12543708, 12810727 and 1 more]; ALDH3B2 [PMID 3741411, 6884990, 10884298, 12239217, 12543708, 12810727 and 1 more]; BAAT [PMID 3741411, 6884990, 9153233, 10092594, 10578051, 10817395 and 11 more]; CHAT [PMID 3741411, 6884990, 10861222, 10884298, 12239217, 12543708 and 1 more]; CMAS [PMID 1964451, 2249689, 9689047, 10052592]; COASY [PMID 3741411, 6884990, 10884298, 12239217, 12543708, 15026425]; CPT1A [PMID 44, 1988962, 3741411, 3955080, 6884990, 7551818 and 36 more]; CPT1B [PMID 44, 1988962, 3741411, 3955080, 6884990, 7551818 and 36 more]; CPT1C [PMID 44, 1988962, 3741411, 3955080, 6884990, 7551818 and 36 more]; CPT2 [PMID 44, 1988962, 3741411, 3955080, 6884990, 7551818 and 36 more]; DGAT1 [PMID 3741411, 6884990, 10884298, 11481335, 12239217, 12543708 and 1 more].
ACP5 catalyses a step that follows the step catalysed by DGAT2 [PMID 3741411, 6884990, 10884298, 11481335, 12239217, 12543708 and 1 more]; ELOVL4 [PMID 3741411, 6884990, 10884298, 11138005, 12239217, 12543708 and 2 more]; ENPP1 [PMID 2775236, 3741411, 6884990, 8001561, 10884298, 12239217 and 2 more]; FASN [PMID 2669958, 3741411, 6884990, 10884298, 11756679, 12239217 and 3 more]; GAD1 [PMID 3741411, 6884990, 10884298, 12239217, 12543708, 15026425]; GAD2 [PMID 3741411, 6884990, 10884298, 12239217, 12543708, 15026425]; GNPAT [PMID 3741411, 6884990, 9459311, 10884298, 12239217, 12543708 and 1 more]; GNPNAT1 [PMID 3741411, 6884990, 10884298, 12239217, 12543708, 15026425]; GPAT4 [PMID 3741411, 6884990, 10884298, 12239217, 12543708, 15026425]; GPD2 [PMID 1924964, 2009071, 2884217, 3741411, 6884990, 7341659 and 5 more]; HIBCH [PMID 3741411, 6884990, 8824301, 10884298, 12239217, 12543708 and 1 more]; HMGCR [PMID 3741411, 6833883, 6884990, 10884298, 12239217, 12543708 and 3 more]; HMGCS1 [PMID 1358203, 3741411, 6884990, 10884298, 12239217, 12543708 and 1 more]; HMGCS2 [PMID 1358203, 3741411, 6884990, 10884298, 12239217, 12543708 and 1 more]; IDH1 [PMID 1735445, 1988962, 2355017, 3741411, 6361812, 6884990 and 5 more]; IDH2 [PMID 1735445, 1988962, 2355017, 3741411, 6361812, 6884990 and 5 more]; LEFTY1 [PMID 438652, 3741411, 6173037, 6884990, 10749848, 10884298 and 3 more]; MOGAT1 [PMID 3741411, 6884990, 10884298, 12239217, 12543708, 15026425]; MOGAT2 [PMID 3741411, 6884990, 10884298, 12239217, 12543708, 15026425]; NUDT12 [PMID 3741411, 6884990, 10884298, 12239217, 12543708, 15026425]; PIGW [PMID 3741411, 6884990, 10884298, 12239217, 12543708, 14517336 and 1 more]; PYCR1 [PMID 438652, 3741411, 6173037, 6884990, 10749848, 10884298 and 3 more]; PYCR2 [PMID 438652, 3741411, 6173037, 6884990, 10749848, 10884298 and 3 more]; PYCR3 [PMID 438652, 3741411, 6173037, 6884990, 10749848, 10884298 and 3 more]; QPRT [PMID 422125, 1577759, 1964451, 2249689, 4288894, 4803836 and 2 more].
ACP5 catalyses a step that follows the step catalysed by RRM1 [PMID 1324004, 2206910, 3741411, 6884990, 10884298, 12239217 and 7 more]; RRM2 [PMID 1324004, 2206910, 3741411, 6884990, 10884298, 12239217 and 7 more]; RRM2B [PMID 1324004, 2206910, 3741411, 6884990, 10884298, 12239217 and 7 more]; SAT1 [PMID 3741411, 6884990, 10884298, 12239217, 12543708, 12803540 and 1 more]; SAT2 [PMID 3741411, 6884990, 10884298, 12239217, 12543708, 12803540 and 1 more]; SLC10A2 [PMID 3741411, 6469982, 6884990, 7592981, 8132774, 9109432 and 5 more]; SLC25A16 [PMID 3741411, 6884990, 10884298, 12239217, 12543708, 14598172 and 1 more]; SLC27A2 [PMID 3741411, 6884990, 10884298, 12239217, 12543708, 15026425]; SLC33A1 [PMID 3741411, 6884990, 10884298, 12239217, 12543708, 15026425]; SLC35A1 [PMID 1964451, 2249689, 9010752, 9644260, 10052592, 12759756]; SLC36A1 [PMID 3741411, 6884990, 10884298, 12239217, 12543708, 15026425 and 5 more]; SLC6A6 [PMID 1324004, 2206910, 3741411, 6884990, 8010975, 10884298 and 8 more]; SLC7A9 [PMID 3741411, 6884990, 10884298, 11076394, 11076396, 12239217 and 3 more]; SLCO1A2 [PMID 3741411, 6884990, 9007731, 9334206, 10884298, 12239217 and 3 more]; SLCO1B1 [PMID 3741411, 6884990, 9007731, 9334206, 10884298, 12239217 and 3 more]; SLCO4A1 [PMID 3741411, 6884990, 9007731, 9334206, 10884298, 12239217 and 3 more]; SOAT1 [PMID 3741411, 6884990, 8407899, 10884298, 12239217, 12543708 and 2 more]; SOAT2 [PMID 3741411, 6884990, 10884298, 12239217, 12543708, 15026425]; SPTLC1 [PMID 3741411, 6884990, 10884298, 12239217, 12543708, 15026425]; SPTLC2 [PMID 3741411, 6884990, 10884298, 12239217, 12543708, 15026425].
ACP5 catalyses a step that precedes the step catalysed by AACS [PMID 3741411, 6884990, 10843999, 10884298, 12239217, 12543708 and 2 more]; ABCB11 [PMID 3741411, 6884990, 9738950, 9806540, 9813153, 10884298 and 3 more]; ACAT2 [PMID 3741411, 6884990, 10884298, 12239217, 12543708, 15026425]; ACLY [PMID 2295639, 3741411, 6884990, 10884298, 12239217, 12543708 and 1 more]; ACOT12 [PMID 238571, 2901103, 3741411, 6884990, 10843999, 10884298 and 4 more]; ACOT6 [PMID 3741411, 6884990, 9153233, 10092594, 10578051, 10817395 and 10 more]; ACSBG2 [PMID 3741411, 6884990, 10884298, 12239217, 12543708, 15026425 and 2 more]; ACSL1 [PMID 1531127, 3741411, 6884990, 10884298, 12239217, 12543708 and 2 more]; ACSL3 [PMID 1531127, 3741411, 6884990, 10884298, 12239217, 12543708 and 2 more]; ACSL4 [PMID 3741411, 6884990, 10884298, 12239217, 12543708, 15026425 and 1 more]; ACSL5 [PMID 1531127, 3741411, 6884990, 10884298, 12239217, 12543708 and 1 more]; ACSS2 [PMID 3741411, 6884990, 10843999, 10884298, 12239217, 12543708 and 2 more]; ALDH1A3 [PMID 3741411, 6884990, 10884298, 12239217, 12543708, 12810727 and 1 more]; ALDH3A1 [PMID 3741411, 6884990, 10884298, 12239217, 12543708, 12810727 and 1 more]; ALDH3B1 [PMID 3741411, 6884990, 10884298, 12239217, 12543708, 12810727 and 1 more]; ALDH3B2 [PMID 3741411, 6884990, 10884298, 12239217, 12543708, 12810727 and 1 more]; BAAT [PMID 3741411, 6884990, 9153233, 10092594, 10578051, 10817395 and 11 more]; CHAT [PMID 3741411, 6884990, 10861222, 10884298, 12239217, 12543708 and 1 more]; CPT1A [PMID 44, 3741411, 3955080, 6884990, 7551818, 7977144 and 34 more]; CPT1B [PMID 44, 3741411, 3955080, 6884990, 7551818, 7977144 and 34 more]; CPT1C [PMID 44, 3741411, 3955080, 6884990, 7551818, 7977144 and 34 more]; CPT2 [PMID 44, 3741411, 3955080, 6884990, 7551818, 7977144 and 34 more]; ENPP1 [PMID 3741411, 6884990, 10884298, 12239217, 12543708, 15026425]; FASN [PMID 3741411, 6884990, 10884298, 11756679, 12239217, 12543708 and 2 more]; GLYCTK [PMID 3741411, 4561013, 6884990, 10884298, 12239217, 12543708 and 2 more].
ACP5 catalyses a step that precedes the step catalysed by GPD2 [PMID 1924964, 2009071, 2884217, 3741411, 6884990, 7341659 and 5 more]; IDH1 [PMID 1735445, 1988962, 2355017, 3741411, 6361812, 6884990 and 5 more]; IDH2 [PMID 1735445, 1988962, 2355017, 3741411, 6361812, 6884990 and 5 more]; LEFTY1 [PMID 438652, 3741411, 6173037, 6884990, 10749848, 10884298 and 3 more]; NUDT12 [PMID 3741411, 6884990, 10884298, 12239217, 12543708, 15026425]; PYCR1 [PMID 438652, 3741411, 6173037, 6884990, 10749848, 10884298 and 3 more]; PYCR2 [PMID 438652, 3741411, 6173037, 6884990, 10749848, 10884298 and 3 more]; PYCR3 [PMID 438652, 3741411, 6173037, 6884990, 10749848, 10884298 and 3 more]; QPRT [PMID 422125, 1577759, 1964451, 2249689, 4288894, 4803836 and 2 more]; SLC25A16 [PMID 3741411, 6884990, 10884298, 12239217, 12543708, 14598172 and 1 more]; SLC27A2 [PMID 3741411, 6884990, 10884298, 11591435, 12239217, 12543708 and 5 more]; SLC27A3 [PMID 3741411, 6884990, 10884298, 12239217, 12543708, 15026425 and 4 more]; SLC27A4 [PMID 9, 2009, 3741411, 6884990, 10518211, 10884298 and 9 more]; SLC27A5 [PMID 3741411, 6884990, 10884298, 12239217, 12543708, 15026425 and 4 more]; SLC27A6 [PMID 3741411, 6884990, 10884298, 12239217, 12543708, 15026425 and 4 more]; SLC35A1 [PMID 1964451, 2249689, 9010752, 9644260, 10052592, 12759756]; SLC6A6 [PMID 3741411, 6884990, 8010975, 10884298, 12239217, 12543708 and 2 more]; SLC7A9 [PMID 3741411, 6884990, 10884298, 11076394, 11076396, 12239217 and 3 more]; SLCO1A2 [PMID 3741411, 6884990, 9007731, 9334206, 10884298, 12239217 and 3 more]; SLCO1B1 [PMID 3741411, 6884990, 9007731, 9334206, 10884298, 12239217 and 3 more]; SLCO4A1 [PMID 3741411, 6884990, 9007731, 9334206, 10884298, 12239217 and 3 more].
ACP5 controls consumption of CMP-N-acetyl-beta-neuraminate(2-) [PMID 1964451, 2249689, 10052592]; CMP-N-glycoloyl-beta-neuraminate(2-) [PMID 1964451, 2249689, 10052592]; choloyl-CoA(4-) [PMID 3741411, 6884990, 10884298, 12239217, 12543708, 15026425]; coenzyme A(4-) [PMID 3741411, 6884990, 10884298, 12239217, 12543708, 15026425]; taurine [PMID 3741411, 6884990, 10884298, 12239217, 12543708, 15026425]; taurocholate [PMID 3741411, 6884990, 10884298, 12239217, 12543708, 15026425].
ACP5 controls production of CMP-N-acetyl-beta-neuraminate(2-) [PMID 1964451, 2249689, 10052592]; CMP-N-glycoloyl-beta-neuraminate(2-) [PMID 1964451, 2249689, 10052592]; choloyl-CoA(4-) [PMID 3741411, 6884990, 10884298, 12239217, 12543708, 15026425]; coenzyme A(4-) [PMID 3741411, 6884990, 10884298, 12239217, 12543708, 15026425]; taurine [PMID 3741411, 6884990, 10884298, 12239217, 12543708, 15026425]; taurocholate [PMID 3741411, 6884990, 10884298, 12239217, 12543708, 15026425].